RHEA:52304: ectoine hydrolase

Enzyme classification: EC 3.5.4.44, ectoine hydrolase
Equation: L-ectoine + H2O = (2S)-2-acetamido-4-aminobutanoate
Left side:
- L-ectoine [ectoine zwitterion]: CHEBI:58515; formula C6H10N2O2, charge 0; SMILES CC1=[NH+][C@H](C(=O)[O-])CCN1
- H2O [water]: CHEBI:15377; formula H2O, charge 0; SMILES O
Right side:
- (2S)-2-acetamido-4-aminobutanoate [(2S)-2-acetamido-4-aminobutanoic acid zwitterion]: CHEBI:77587; formula C6H12N2O3, charge 0; SMILES CC(=O)N[C@@H](CC[NH3+])C(=O)[O-]
Reaction SMILES (left to right): CC1=[NH+][C@H](C(=O)[O-])CCN1.[H]O[H]>>CC(=O)N[C@@H](CC[NH3+])C(=O)[O-]
Status: approved, chemically balanced.
Cross-references: MetaCyc RXN-18397; KEGG R09800

Enzymes curated in Swiss-Prot (1 proteins, 1 organisms):
- Halomonas elongata (strain ATCC 33173 / DSM 2581 / NBRC 15536 / NCIMB 2198 / 1H9): doeA, Ectoine hydrolase (E1V7W1; physiological direction left-to-right; experimental; PMID:20849449)

Literature: PMID:20849449
